Pathway figure: Regulating ion homeostasis to induce pyroptosis in tumor cells
Paper: Bioactive LDH nanoplatforms for cancer therapy: Advances in modulating programmed cell death. Li Wang, et al. Mater Today Bio. 2025 Oct;34(NA). PMC12320707, F9
Automatic matches of the figure's words to Homo sapiens gene names (unchecked): NLRP3, CLIC1, GSDMD, FADD

Caption: Regulating ion homeostasis to induce pyroptosis in tumor cells. (A) Inducting pyroptosis by disrupting multiorganelle to break the cytoprotection. Reproduced with permission [104]. Copyright from American Chemical Society, 2024. (B) The mechanisms of pyroptosis by ion homeostasis. Reproduced with permission [105]. (C) Schematic illustration of the pyroptosis pathway induced by R@AZOH. Reproduced with permission [106]. Copyright from American Chemical Society, 2025. (D) The disrupts zinc homeostasis, achieving a positive feedback loop of pyroptosis. Reproduced with permission [107]. Copyright from American Chemical Society, 2024. (E) Schematic illustration of the mechanisms for pyroptosis in cancer cells based on Zn-LDH@Mg implants under an AMF. Reproduced with permission [108]. Copyright from Wiley-VCH GmbH, 2024
